Organism: Homo sapiens

Regulation collected from pathway and interaction resources:
- BIRC6+RPS27A complex activates [this gene product] [SIGNOR; PMID 34199813]
- BIRC6+UBA52 complex activates [this gene product] [SIGNOR; PMID 34199813]
- BIRC6+UBB complex activates [this gene product] [SIGNOR; PMID 34199813]
- BIRC6+UBC complex activates [this gene product] [SIGNOR; PMID 34199813]
- RPS27A+UBE2A complex activates [this gene product] [SIGNOR; PMID 34199813]
- RPS27A+UBE2B complex activates [this gene product] [SIGNOR; PMID 34199813]
- RPS27A+UBE2C complex activates [this gene product] [SIGNOR; PMID 34199813]
- RPS27A+UBE2D1 complex activates [this gene product] [SIGNOR; PMID 34199813]
- RPS27A+UBE2D2 complex activates [this gene product] [SIGNOR; PMID 34199813]
- RPS27A+UBE2D3 complex activates [this gene product] [SIGNOR; PMID 34199813]
- RPS27A+UBE2D4 complex activates [this gene product] [SIGNOR; PMID 34199813]
- RPS27A+UBE2E1 complex activates [this gene product] [SIGNOR; PMID 34199813]
- RPS27A+UBE2E2 complex activates [this gene product] [SIGNOR; PMID 34199813]
- RPS27A+UBE2E3 complex activates [this gene product] [SIGNOR; PMID 34199813]
- RPS27A+UBE2G1 complex activates [this gene product] [SIGNOR; PMID 34199813]
- RPS27A+UBE2G2 complex activates [this gene product] [SIGNOR; PMID 34199813]
- RPS27A+UBE2H complex activates [this gene product] [SIGNOR; PMID 34199813]
- RPS27A+UBE2I complex activates [this gene product] [SIGNOR; PMID 34199813]
- RPS27A+UBE2J1 complex activates [this gene product] [SIGNOR; PMID 34199813]
- RPS27A+UBE2J2 complex activates [this gene product] [SIGNOR; PMID 34199813]
- RPS27A+UBE2K complex activates [this gene product] [SIGNOR; PMID 34199813]
- RPS27A+UBE2L3 complex activates [this gene product] [SIGNOR; PMID 34199813]
- RPS27A+UBE2L5 complex activates [this gene product] [SIGNOR; PMID 34199813]
- RPS27A+UBE2L6 complex activates [this gene product] [SIGNOR; PMID 34199813]
- RPS27A+UBE2M complex activates [this gene product] [SIGNOR; PMID 34199813]
- RPS27A+UBE2N complex activates [this gene product] [SIGNOR; PMID 34199813]
- RPS27A+UBE2NL complex activates [this gene product] [SIGNOR; PMID 34199813]
- RPS27A+UBE2Q1 complex activates [this gene product] [SIGNOR; PMID 34199813]
- RPS27A+UBE2Q2 complex activates [this gene product] [SIGNOR; PMID 34199813]
- RPS27A+UBE2R2 complex activates [this gene product] [SIGNOR; PMID 34199813]
- RPS27A+UBE2S complex activates [this gene product] [SIGNOR; PMID 34199813]
- RPS27A+UBE2T complex activates [this gene product] [SIGNOR; PMID 34199813]
- RPS27A+UBE2U complex activates [this gene product] [SIGNOR; PMID 34199813]
- RPS27A+UBE2V1 complex activates [this gene product] [SIGNOR; PMID 34199813]
- RPS27A+UBE2V2 complex activates [this gene product] [SIGNOR; PMID 34199813]
- RPS27A+UBE2W complex activates [this gene product] [SIGNOR; PMID 34199813]
- RPS27A+UBE2Z complex activates [this gene product] [SIGNOR; PMID 34199813]
- UBA52+UBE2A complex activates [this gene product] [SIGNOR; PMID 34199813]
- UBA52+UBE2B complex activates [this gene product] [SIGNOR; PMID 34199813]
- UBA52+UBE2C complex activates [this gene product] [SIGNOR; PMID 34199813]
- UBA52+UBE2D1 complex activates [this gene product] [SIGNOR; PMID 34199813]
- UBA52+UBE2D2 complex activates [this gene product] [SIGNOR; PMID 34199813]
- UBA52+UBE2D3 complex activates [this gene product] [SIGNOR; PMID 34199813]
- UBA52+UBE2D4 complex activates [this gene product] [SIGNOR; PMID 34199813]
- UBA52+UBE2E1 complex activates [this gene product] [SIGNOR; PMID 34199813]
- UBA52+UBE2E2 complex activates [this gene product] [SIGNOR; PMID 34199813]
- UBA52+UBE2E3 complex activates [this gene product] [SIGNOR; PMID 34199813]
- UBA52+UBE2G1 complex activates [this gene product] [SIGNOR; PMID 34199813]
- UBA52+UBE2G2 complex activates [this gene product] [SIGNOR; PMID 34199813]
- UBA52+UBE2H complex activates [this gene product] [SIGNOR; PMID 34199813]
- UBA52+UBE2I complex activates [this gene product] [SIGNOR; PMID 34199813]
- UBA52+UBE2J1 complex activates [this gene product] [SIGNOR; PMID 34199813]
- UBA52+UBE2J2 complex activates [this gene product] [SIGNOR; PMID 34199813]
- UBA52+UBE2K complex activates [this gene product] [SIGNOR; PMID 34199813]
- UBA52+UBE2L3 complex activates [this gene product] [SIGNOR; PMID 34199813]
- UBA52+UBE2L5 complex activates [this gene product] [SIGNOR; PMID 34199813]
- UBA52+UBE2L6 complex activates [this gene product] [SIGNOR; PMID 34199813]
- UBA52+UBE2M complex activates [this gene product] [SIGNOR; PMID 34199813]
- UBA52+UBE2N complex activates [this gene product] [SIGNOR; PMID 34199813]
- UBA52+UBE2NL complex activates [this gene product] [SIGNOR; PMID 34199813]
- UBA52+UBE2Q1 complex activates [this gene product] [SIGNOR; PMID 34199813]
- UBA52+UBE2Q2 complex activates [this gene product] [SIGNOR; PMID 34199813]
- UBA52+UBE2R2 complex activates [this gene product] [SIGNOR; PMID 34199813]
- UBA52+UBE2S complex activates [this gene product] [SIGNOR; PMID 34199813]
- UBA52+UBE2T complex activates [this gene product] [SIGNOR; PMID 34199813]
- UBA52+UBE2U complex activates [this gene product] [SIGNOR; PMID 34199813]
- UBA52+UBE2V1 complex activates [this gene product] [SIGNOR; PMID 34199813]
- UBA52+UBE2V2 complex activates [this gene product] [SIGNOR; PMID 34199813]
- UBA52+UBE2W complex activates [this gene product] [SIGNOR; PMID 34199813]
- UBA52+UBE2Z complex activates [this gene product] [SIGNOR; PMID 34199813]
- UBB+UBE2A complex activates [this gene product] [SIGNOR; PMID 34199813]
- UBB+UBE2B complex activates [this gene product] [SIGNOR; PMID 34199813]
- UBB+UBE2C complex activates [this gene product] [SIGNOR; PMID 34199813]
- UBB+UBE2D1 complex activates [this gene product] [SIGNOR; PMID 34199813]
- UBB+UBE2D2 complex activates [this gene product] [SIGNOR; PMID 34199813]
- UBB+UBE2D3 complex activates [this gene product] [SIGNOR; PMID 34199813]
- UBB+UBE2D4 complex activates [this gene product] [SIGNOR; PMID 34199813]
- UBB+UBE2E1 complex activates [this gene product] [SIGNOR; PMID 34199813]
- UBB+UBE2E2 complex activates [this gene product] [SIGNOR; PMID 34199813]
- UBB+UBE2E3 complex activates [this gene product] [SIGNOR; PMID 34199813]
- UBB+UBE2G1 complex activates [this gene product] [SIGNOR; PMID 34199813]
- UBB+UBE2G2 complex activates [this gene product] [SIGNOR; PMID 34199813]
- UBB+UBE2H complex activates [this gene product] [SIGNOR; PMID 34199813]
- UBB+UBE2I complex activates [this gene product] [SIGNOR; PMID 34199813]
- UBB+UBE2J1 complex activates [this gene product] [SIGNOR; PMID 34199813]
- UBB+UBE2J2 complex activates [this gene product] [SIGNOR; PMID 34199813]
- UBB+UBE2K complex activates [this gene product] [SIGNOR; PMID 34199813]
- UBB+UBE2L3 complex activates [this gene product] [SIGNOR; PMID 34199813]
- UBB+UBE2L5 complex activates [this gene product] [SIGNOR; PMID 34199813]
- UBB+UBE2L6 complex activates [this gene product] [SIGNOR; PMID 34199813]
- UBB+UBE2M complex activates [this gene product] [SIGNOR; PMID 34199813]
- UBB+UBE2N complex activates [this gene product] [SIGNOR; PMID 34199813]
- UBB+UBE2NL complex activates [this gene product] [SIGNOR; PMID 34199813]
- UBB+UBE2Q1 complex activates [this gene product] [SIGNOR; PMID 34199813]
- UBB+UBE2Q2 complex activates [this gene product] [SIGNOR; PMID 34199813]
- UBB+UBE2R2 complex activates [this gene product] [SIGNOR; PMID 34199813]
- UBB+UBE2S complex activates [this gene product] [SIGNOR; PMID 34199813]
- UBB+UBE2T complex activates [this gene product] [SIGNOR; PMID 34199813]
- UBB+UBE2U complex activates [this gene product] [SIGNOR; PMID 34199813]
- UBB+UBE2V1 complex activates [this gene product] [SIGNOR; PMID 34199813]
- UBB+UBE2V2 complex activates [this gene product] [SIGNOR; PMID 34199813]
- UBB+UBE2W complex activates [this gene product] [SIGNOR; PMID 34199813]
- UBB+UBE2Z complex activates [this gene product] [SIGNOR; PMID 34199813]
- UBC+UBE2A complex activates [this gene product] [SIGNOR; PMID 34199813]
- UBC+UBE2B complex activates [this gene product] [SIGNOR; PMID 34199813]
- UBC+UBE2C complex activates [this gene product] [SIGNOR; PMID 34199813]
- UBC+UBE2D1 complex activates [this gene product] [SIGNOR; PMID 34199813]
- UBC+UBE2D2 complex activates [this gene product] [SIGNOR; PMID 34199813]
- UBC+UBE2D3 complex activates [this gene product] [SIGNOR; PMID 34199813]
- UBC+UBE2D4 complex activates [this gene product] [SIGNOR; PMID 34199813]
- UBC+UBE2E1 complex activates [this gene product] [SIGNOR; PMID 34199813]
- UBC+UBE2E2 complex activates [this gene product] [SIGNOR; PMID 34199813]
- UBC+UBE2E3 complex activates [this gene product] [SIGNOR; PMID 34199813]
- UBC+UBE2G1 complex activates [this gene product] [SIGNOR; PMID 34199813]
- UBC+UBE2G2 complex activates [this gene product] [SIGNOR; PMID 34199813]
- UBC+UBE2H complex activates [this gene product] [SIGNOR; PMID 34199813]
- UBC+UBE2I complex activates [this gene product] [SIGNOR; PMID 34199813]
- UBC+UBE2J1 complex activates [this gene product] [SIGNOR; PMID 34199813]
- UBC+UBE2J2 complex activates [this gene product] [SIGNOR; PMID 34199813]
- UBC+UBE2K complex activates [this gene product] [SIGNOR; PMID 34199813]
- UBC+UBE2L3 complex activates [this gene product] [SIGNOR; PMID 34199813]
- UBC+UBE2L5 complex activates [this gene product] [SIGNOR; PMID 34199813]
- UBC+UBE2L6 complex activates [this gene product] [SIGNOR; PMID 34199813]
- UBC+UBE2M complex activates [this gene product] [SIGNOR; PMID 34199813]
- UBC+UBE2N complex activates [this gene product] [SIGNOR; PMID 34199813]
- UBC+UBE2NL complex activates [this gene product] [SIGNOR; PMID 34199813]
- UBC+UBE2Q1 complex activates [this gene product] [SIGNOR; PMID 34199813]
- UBC+UBE2Q2 complex activates [this gene product] [SIGNOR; PMID 34199813]
- UBC+UBE2R2 complex activates [this gene product] [SIGNOR; PMID 34199813]
- UBC+UBE2S complex activates [this gene product] [SIGNOR; PMID 34199813]
- UBC+UBE2T complex activates [this gene product] [SIGNOR; PMID 34199813]
- UBC+UBE2U complex activates [this gene product] [SIGNOR; PMID 34199813]
- UBC+UBE2V1 complex activates [this gene product] [SIGNOR; PMID 34199813]
- UBC+UBE2V2 complex activates [this gene product] [SIGNOR; PMID 34199813]
- UBC+UBE2W complex activates [this gene product] [SIGNOR; PMID 34199813]
- UBC+UBE2Z complex activates [this gene product] [SIGNOR; PMID 34199813]
- ESRRA (Steroid hormone receptor ERR1) induces transcription of [this gene product] [SIGNOR; PMID 31862882]
- Binding partners, no direction known: DAZAP2 [HuRI, IntAct, SPIKE; PMID 16189514, 25416956, 32296183]

Intercellular roles and location: intracellular

Target: RNF208
Identifier: Q9H0X6
Protein name: RING finger protein 208